# References for The Conotoxin J (CTx J) Family (TC 8.B.38)

Imperial, J.S., P.S. Bansal, P.F. Alewood, N.L. Daly, D.J. Craik, A. Sporning, H. Terlau, E. López-Vera, P.K. Bandyopadhyay, and B.M. Olivera. (2006). A novel conotoxin inhibitor of Kv1.6 channel and nAChR subtypes defines a new superfamily of conotoxins. Biochemistry 45: 8331-8340.